A human disease entry

## Genes
  COL4A1 (collagen type IV alpha 1 chain)

## Pathways
  Cytoskeleton in muscle cells (hsa04820)

## Networks
  Cytoskeleton in muscle cells (nt06539)

Name of this disease: Autosomal dominant pontine microangiopathy and leukoencephalopathy
KEGG disease H02718
Category: Congenital malformation

Autosomal dominant pontine microangiopathy and leukoencephalopathy (PADMAL) is a rare hereditary cerebral small vessel disease characterized by multiple small infarctions in the pons. Mutations causing overproduction of COL4A1, encoding collagen type IV alpha 1 chain, have been identified in patients with this disease. Collagen type IV is one of the components of the brain vascular basement membrane responsible for maintaining mechanical stability.

## Classification
  Human diseases in ICD-11 classification > 08 Diseases of the nervous system > Cerebrovascular diseases > 8B22  Certain specified cerebrovascular diseases
  Pathway-based classification of diseases > Cellular process > nt06539  Cytoskeleton in muscle cells

## Cross-references
  ICD-11: 8B22.CY
  OMIM: 618564

## References
  Li Q et al. A Novel Mutation in COL4A1 Gene in a Chinese Family with Pontine Autosomal Dominant Microangiopathy and Leukoencephalopathy. Transl Stroke Res 13:238-244 (2022) doi:10.1007/s12975-021-00926-0
  Kikumoto M et al. 'Raisin bread sign' feature of pontine autosomal dominant microangiopathy and leukoencephalopathy. Brain Commun 5:fcad281 (2023) doi:10.1093/braincomms/fcad281
